PCK2 (Homo sapiens): relations recorded in HumanCyc
Pathway Commons derived these pairs by rule from the database's reactions. Any PMIDs belong to those reactions, and may not test the pair.

PCK2 catalyses a step that follows the step catalysed by ACLY [PMID 22718913]; ASPDH; GOT1 [PMID 7460273]; GOT1L1.
PCK2 catalyses a step that precedes the step catalysed by NANS [PMID 10749855]; PKLR [PMID 3126495]; PKM [PMID 1854723].
PCK2 controls consumption of ITP(4-).
PCK2 controls production of IDP(3-).